MNXR199353: reaction in the MetaNetX namespace

Reaction: UDP + a cyclic beta-1,2-glucan = UDP-alpha-D-glucose + a Cgs-linked beta-1,2-glucan
Not balanced or not checked.
EC numbers: 2.4.1

The same reaction in each source database:
- MetaCyc RXN-22506: UDP-alpha-D-glucose + a Cgs-linked beta-1,2-glucan => a cyclic beta-1,2-glucan + UDP
